Caption: A schematic model of the viral inhibition by the PERK-eIF2α-ATF4-CHOP pathway during PPV infection. PPV strain TJ infection induces ER stress and apoptosis. ER stress induction was associated with PPV infection and mainly mediated by the PERK-eIF2α-ATF4-CHOP pathway, but not the IRE1 and ATF6 pathways. PPV-induced ER stress accelerates apoptotic cell death and suppresses PPV replication.
Paper: Porcine parvovirus replication is suppressed by activation of the PERK signaling pathway and endoplasmic reticulum stress-mediated apoptosis. Liyan Cao, et al. Virology. 2020 Jan 2;539:1-10. PMC7127029, F7
Pathway figure: Schematic model of the viral inhibition by the PERK-eIF2Alpha-ATF4-CHOP pathway during PPV infection
